Organism: Homo sapiens
Source: Matrisome, subsubclass

Members (44):
- B1AVQ7, C9IZG1, C9JJE7, D6RHX1, E7ENC5, E7EPM4, E7EQG8, E7EQT2, E7ERK0, E7ETT5, E7EUL9, E7EW47, E7EWN1, E9PDY6, E9PJC5, F8VV13, H0Y2Y1, H0YDA7, H0YDX8, H0YEZ6, H7BXN1, H7BXN7, H7BZI3, H7C102, M0QZZ9, M0R2S7, M0R2Y5, MUC1, MUC12, MUC13, MUC15, MUC16, MUC17, MUC19, MUC2, MUC20, MUC21, MUC3A, MUC4, MUC5AC, MUC5B, MUC6, MUC7, MUCL1

Category: Mucin